Pathway figure: cAMP Signaling in Cancer: A PKA-CREB and EPAC-Centric Approach
Paper: cAMP Signaling in Cancer: A PKA-CREB and EPAC-Centric Approach. Muhammad Bilal Ahmed, et al. Cells. 2022 Jul;11(13):2020. PMC9266045, F1

Caption: An overview of mammalian second messenger cAMP signaling pathways []. Upstream stimulation of Gαs-coupled GPCRs, which then activate AC to create cAMP, is required for signaling through the PKA pathway. The activation of Gαi-coupled GPCRs inhibits the synthesis of AC and cAMP. Ca2+ and HCO3− activate soluble AC (sAC), which leads to cAMP synthesis. The generation of cAMP in the cell is regulated by multiple ACs as well as its breakdown by PDEs. The tetrameric PKA holoenzyme is made up of two R subunits and two C subunits. Regulatory subunits and substrates are coordinated by AKAPs. Additional binding domains on AKAPs aid in the building of protein complexes and allow them to be targeted to specific sites inside the cell. When cAMP binds to regulatory subunits, the holoenzyme dissociates, allowing catalytic subunits to phosphorylate substrates. CREB-mediated transcription is mediated by PKA. A hormone binds to Gαs-linked GPCRs on the cell surface, stimulating cAMP synthesis and PKA activation through adenylyl cyclase signaling. Adenylyl cyclase and cAMP generation are inhibited when Gαi-coupled GPCRs are activated. C subunits translocate to the nucleus to phosphorylate CREB on serine 133 when they are active. To enhance binding to CREs and transcription of target genes, phosphorylated CREB binds coactivators such as CBP. CREB-mediated transcription is regulated by other coactivators such as CRTCs. Phosphorylation of CRTCs by other kinases causes them to be sequestered in the cytoplasm, while dephosphorylation by phosphatase allows them to be translocated to the nucleus. Beyond PKA, cAMP binds to and activates effectors. cAMP modulates channel opening and cation currents through binding to CNG ion channels. HCN channels bind cAMP to help membrane hyperpolarization open the channel. In the Ras-associated protein (RAP) family of small GTPases, cAMP binds to EPAC to enable the exchange of GDP for GTP. POPDC proteins exist as dimers on the cell surface that bind cAMP. GPCR, G protein–coupled receptor; AC, adenylyl cyclase; PKA, protein kinase A; PDE, phosphodiesterase; AKAP, A-kinase anchoring protein; CREB, cAMP responsive element-binding protein; CRTC, cAMP-regulated transcriptional coactivator; CBP, CREB-binding protein; CRE, cAMP response element; CNG, cyclic nucleotide–gated; HCN, hyperpolarization-activated; POPDC, Popeye domain containing; EPAC, exchange protein directly activated by cAMP.
